COP1 (COP1 E3 ubiquitin ligase)
Homo sapiens, PhosphoSitePlus regulatory sites

Protein type: EC 6.3.2.-; EC 6.3.2.19; Ligase; UBIQUITIN LIGASE; Ubiquitin conjugating system; Ubiquitin ligase
UniProt: Q8NHY2

Modified sites with a known effect (2):
- K294 acetylation: SVLEEDIkRVEEMSG | function: protein degradation | process: cell growth, induced; apoptosis, inhibited | note: decreases ?-catenin protein degradation and enhances ?-catenin  stability, MYST3 regulates apoptosis by COP1 acetylation and  stabling  ?-catenin | PMID 33995658
- S387 phosphorylation: SDDSRTAsQLDEFQE | function: protein degradation; molecular association, regulation; ubiquitination; intracellular localization | protein binding: 14-3-3 sigma (induced); p27Kip1 (disrupted); p53 (disrupted) | PMID 16931761; 20843328; 25957415
